# Transferred to 2.2.1.5
EC 4.1.3.15
Class: Lyases > Carbon-carbon lyases > Oxo-acid-lyases

[Comment]
- Transferred entry: 2-hydroxy-3-oxoadipate synthase. Now EC 2.2.1.5, 2-hydroxy-3-oxoadipate synthase

[History]
- EC 4.1.3.15 created 1972, deleted 2002
